Organism: Homo sapiens

Complexes listed under this subunit:
1. [this subunit] x2 [PDB; PDB:3ckl, PDB:2z5f]

Subunit: SULT1B1